Pathway figure: Cerebrovascular Effects of Apolipoprotein E: Implications for Alzheimer’s disease
Paper: Cerebrovascular Effects of Apolipoprotein E: Implications for Alzheimer’s disease. Berislav V. Zlokovic. JAMA Neurol. ;70(4):440-444. PMC4414030, F1
Possible Homo sapiens genes, matched automatically to the figure's text: NFKB2, NFKB1, RELB, RELA, MMP9, REL, PPIA, LRP1

Caption: A schematic showing that astrocyte-secreted APOE2 and APOE3, but not APOE4, signal to pericytes via low density lipoprotein receptor related protein 1 (LRP1), suppressing the CypA–NF-kB–MMP9 pro-inflammatory pathway that causes blood-brain barrier (BBB) breakdown by MMP9-mediated degradation of tight junction and basement membrane proteins. BBB dysfunction is associated with the accumulation of several neurotoxins in the brain which affect neuronal function and contribute to the development of neurodegenerative changes. Modified from ref. .
